KRT18: innate immunity interactions
Curated in InnateDB. Organism: Homo sapiens.

EEB physically associates with KRT18 (physical association). anti bait coimmunoprecipitation, epithelial cell, prostate gland, PMID 24457600
IKBKG physically associates with KRT18 (physical association). coimmunoprecipitation, epithelial cell, embryonic kidney cell line, PMID 21988832